Gamma-carboxylation, transport, and amino-terminal cleavage of proteins

Organism: Homo sapiens
Source: Reactome R-HSA-159854; GO: peptidyl-glutamic acid carboxylation (GO:0017187)

A number of proteins, including eight required for normal blood clot formation and its regulation (Prothrombin (factor II), factor VII, factor IX, factor X, protein C, protein S, protein Z, and Gas6) share a sequence motif rich in glutamate residues near their amino termini. Carboxylation of the glutamate residues within this motif followed by removal of an aminoterminal propeptide is required for each of these proteins to function. These modifications occur as the proteins move through the endoplasmic reticulum and Golgi apparatus.

Parent pathway: Gamma carboxylation, hypusinylation, hydroxylation, and arylsulfatase activation
Sub-pathways:
- Removal of aminoterminal propeptides from gamma-carboxylated proteins
- Transport of gamma-carboxylated protein precursors from the endoplasmic reticulum to the Golgi apparatus
- Gamma-carboxylation of protein precursors

Participating genes (sub-pathways included) (11): BGLAP, F10, F2, F7, F9, FURIN, GAS6, GGCX, PROC, PROS1, PROZ